phytate degradation I (MetaCyc pathway)

14 reactions in ModelSEED biochemistry, ordered through shared intermediates.

1. H2O + Phytate <=> Phosphate + Inositol 1,2,4,5,6-pentakisphosphate
  myo-Inositol-hexakisphosphate 3-phosphohydrolase, rxn02417; EC 3.1.3.62, 3.1.3.8; dG'0 2.5 +/- 0.4 kcal/mol (eQuilibrator)
2. H2O + Inositol 1,2,4,5,6-pentakisphosphate <=> Phosphate + 1D-myo-inositol (1,2,5,6) tetrakisphosphate
  RXN-7243.c, rxn24267; dG'0 1.0 +/- 0.4 kcal/mol (eQuilibrator)
3. H2O + 1D-myo-inositol (1,2,5,6) tetrakisphosphate <=> Phosphate + 1D-myo-inositol (1,2,6) trisphosphate
  RXN-7244.c, rxn24268; dG'0 -0.6 +/- 0.4 kcal/mol (eQuilibrator)
4. H2O + 1D-myo-inositol (1,2,6) trisphosphate <=> Phosphate + 1D-myo-inositol (1,2) biphosphate
  RXN-7245.c, rxn24269; dG'0 -2.1 +/- 0.4 kcal/mol (eQuilibrator)
5. H2O + 1D-myo-inositol (1,2) biphosphate => Phosphate + 1D-myo-inositol (2) monophosphate
  RXN-7246.c, rxn24270; dG'0 -3.7 +/- 0.4 kcal/mol (eQuilibrator)
6. H2O + 1D-myo-inositol (2) monophosphate => Phosphate + L-Inositol
  RXN-7253.c, rxn21255; EC 3.1.3.25; dG'0 -5.0 +/- 0.4 kcal/mol (eQuilibrator)
7. H2O + Phytate <=> Phosphate + 1D-myo-inositol (1,2,3,5,6) pentakisphosphate
  RXN-10942.c, rxn21242; EC 3.1.3.26, 3.1.3.62; dG'0 2.5 +/- 0.4 kcal/mol (eQuilibrator)
8. H2O + 1D-myo-inositol (1,2,3,5,6) pentakisphosphate <=> Phosphate + 1D-myo-inositol (1,2,5,6) tetrakisphosphate
  RXN-7242.c, rxn24266; dG'0 1.0 +/- 0.4 kcal/mol (eQuilibrator)
9. H2O + Inositol 1-phosphate => Phosphate + L-Inositol
  1D-myo-Inositol 1-phosphate phosphohydrolase, rxn00881; EC 3.1.3.25; dG'0 -5.0 +/- 0.4 kcal/mol (eQuilibrator)
10. H2O + 1D-myo-inositol (1,2,3,5,6) pentakisphosphate <=> Phosphate + 1D-myo-inositol (1,2,3,6) tetrakisphosphate
  RXN-7247.c, rxn24271; dG'0 1.0 +/- 0.4 kcal/mol (eQuilibrator)
11. H2O + 1D-myo-inositol (1,2,3,6) tetrakisphosphate <=> Phosphate + 1D-myo-inositol (1,2,3) trisphosphate
  RXN-7248.c, rxn24272; dG'0 -0.6 +/- 0.4 kcal/mol (eQuilibrator)
12. H2O + 1D-myo-inositol (1,2,3) trisphosphate <=> Phosphate + 1D-myo-inositol (1,2) biphosphate
  RXN-7250.c, rxn24274; dG'0 -2.1 +/- 0.4 kcal/mol (eQuilibrator)
13. H2O + 1D-myo-inositol (1,2) biphosphate => Phosphate + Inositol 1-phosphate
  RXN-7251.c, rxn24275; dG'0 -3.7 +/- 0.4 kcal/mol (eQuilibrator)
14. H2O + 1D-myo-inositol (1,2,3,6) tetrakisphosphate <=> Phosphate + 1D-myo-inositol (1,2,6) trisphosphate
  RXN-7249.c, rxn24273; dG'0 -0.6 +/- 0.4 kcal/mol (eQuilibrator)

Classes: Phytate Degradation; Cyclitol Degradation; Sugar Derivative Degradation; Secondary Metabolite Degradation; Degradation/Utilization/Assimilation